A biochemical reaction

## Equation
Triiodothyronine + 2-Oxoglutarate <=> 3,5,3'-Triiodothyropyruvate + L-Glutamate

## Compounds
L-Glutamate (C00025, C5H9NO4)
2-Oxoglutarate (C00026, C5H6O5)
Triiodothyronine (C02465, C15H12I3NO4)
3,5,3'-Triiodothyropyruvate (C03832, C15H9I3O5)

## Substrate-product pairs
L-Glutamate / 2-Oxoglutarate (RC00006)
Triiodothyronine / 3,5,3'-Triiodothyropyruvate (RC00006)

The reaction described above: L-3,5,3'-triiodothyronine:2-oxoglutarate aminotransferase
KEGG reaction R03952

## Enzymes
thyroid-hormone transaminase (EC 2.6.1.26)

## Cross-references
RHEA: 19136
